Heterotrimeric G-protein signaling pathway-Gi alpha and Gs alpha mediated pathway (part 2 of 2)
Source: PANTHER, through Pathway Commons. Organism: Homo sapiens.
These relations were computed from reaction records, so a cited paper may support only one of the underlying steps.

Binary relations derived from the pathway's reactions:
Found in complexes with one another: GNAL, GNG3, SSTR4.
Found in complexes with one another: GNAL, GNG3, SSTR5.
Found in complexes with one another: ADORA3, GNG3.
Found in complexes with one another: ADRA1A, GNG3.
Found in complexes with one another: ADRA1B, GNG3.
Found in complexes with one another: ADRA1D, GNG3.
Found in complexes with one another: ADRA2B, GNG3.
Found in complexes with one another: ADRA2C, GNG3.
Found in complexes with one another: CHRM1, GNG3.
Found in complexes with one another: CHRM2, GNG3.
Found in complexes with one another: CHRM3, GNG3.
Found in complexes with one another: CHRM4, GNG3.
Found in complexes with one another: CHRM5, GNG3.
Found in complexes with one another: DRD1, GNG3.
Found in complexes with one another: DRD2, GNG3.
Found in complexes with one another: DRD4, GNG3.
Found in complexes with one another: DRD5, GNG3.
Found in complexes with one another: GNG3, GPR50.
Found in complexes with one another: GNG3, GRM1.
Found in complexes with one another: GNG3, GRM2.
Found in complexes with one another: GNG3, GRM3.
Found in complexes with one another: GNG3, GRM4.
Found in complexes with one another: GNG3, GRM5.
Found in complexes with one another: GNG3, GRM6.
Found in complexes with one another: GNG3, GRM7.
Found in complexes with one another: GNG3, GRM8.
Found in complexes with one another: GNG3, MTNR1A.
Found in complexes with one another: GNG3, MTNR1B.
Found in complexes with one another: GNG3, OPRD1.
Found in complexes with one another: GNG3, OPRK1.
Found in complexes with one another: GNG3, OPRL1.
Found in complexes with one another: GNG3, OPRM1.
Found in complexes with one another: ADRB2, GNG3.
Found in complexes with one another: ADRB3, GNG3.
Found in complexes with one another: GNG3, GNRHR.
Found in complexes with one another: GNG3, HRH1.
Found in complexes with one another: GNG3, HRH2.
Found in complexes with one another: GNG3, HRH3.
Found in complexes with one another: GNG3, HRH4.
Found in complexes with one another: ADORA1, GNAI3, GNG4.
Found in complexes with one another: ADRB1, GNAL, GNG4.
Found in complexes with one another: GNG4, HTR1B.
Found in complexes with one another: GNG4, HTR1D.
Found in complexes with one another: GNG4, HTR1E.
Found in complexes with one another: GNG4, HTR1F.
Found in complexes with one another: GNG4, HTR2A.
Found in complexes with one another: GNG4, HTR2B.
Found in complexes with one another: GNG4, HTR2C.
Found in complexes with one another: GNG4, HTR4.
Found in complexes with one another: GNG4, HTR5A.
Found in complexes with one another: GNG4, HTR6.
Found in complexes with one another: GNG4, HTR7.
Found in complexes with one another: GNG4, SSTR1.
Found in complexes with one another: GNG4, SSTR2.
Found in complexes with one another: GNG4, SSTR3.
Found in complexes with one another: GNG4, SSTR4.
Found in complexes with one another: GNG4, SSTR5.
Found in complexes with one another: ADORA2A, GNAI1, GNG4 [PMID 14734786].
Found in complexes with one another: ADORA2B, GNAI2, GNG4 [PMID 14734786].
Found in complexes with one another: ADORA3, GNG4.
Found in complexes with one another: ADRA1A, GNG4.
Found in complexes with one another: ADRA1B, GNG4.
Found in complexes with one another: ADRA1D, GNG4.
Found in complexes with one another: ADRA2B, GNG4.
Found in complexes with one another: ADRA2C, GNG4.
Found in complexes with one another: CHRM1, GNG4.
Found in complexes with one another: CHRM2, GNG4.
Found in complexes with one another: CHRM3, GNG4.
Found in complexes with one another: CHRM4, GNG4.
Found in complexes with one another: CHRM5, GNG4.
Found in complexes with one another: DRD1, GNG4.
Found in complexes with one another: DRD2, GNG4.
Found in complexes with one another: DRD4, GNG4.
Found in complexes with one another: DRD5, GNG4.
Found in complexes with one another: GNG4, GPR50.
Found in complexes with one another: GNG4, GRM1.
Found in complexes with one another: GNG4, GRM2.
Found in complexes with one another: GNG4, GRM3.
Found in complexes with one another: GNG4, GRM4.
Found in complexes with one another: GNG4, GRM5.
Found in complexes with one another: GNG4, GRM6.
Found in complexes with one another: GNG4, GRM7.
Found in complexes with one another: GNG4, GRM8.
Found in complexes with one another: GNG4, MTNR1A.
Found in complexes with one another: GNG4, MTNR1B.
Found in complexes with one another: GNG4, OPRD1.
Found in complexes with one another: GNG4, OPRK1.
Found in complexes with one another: GNG4, OPRL1.
Found in complexes with one another: GNG4, OPRM1.
Found in complexes with one another: ADRB2, GNG4.
Found in complexes with one another: ADRB3, GNG4.
Found in complexes with one another: GNG4, GNRHR.
Found in complexes with one another: GNG4, HRH1.
Found in complexes with one another: GNG4, HRH2.
Found in complexes with one another: GNG4, HRH3.
Found in complexes with one another: GNG4, HRH4.
Found in complexes with one another: ADORA1, GNAI3, GNG5.
Found in complexes with one another: ADRB1, GNAL, GNG5.
Found in complexes with one another: GNG5, HTR1A.
Found in complexes with one another: GNG5, HTR1D.
Found in complexes with one another: GNG5, HTR1E.
Found in complexes with one another: GNG5, HTR1F.
Found in complexes with one another: GNG5, HTR2A.
Found in complexes with one another: GNG5, HTR2B.
Found in complexes with one another: GNG5, HTR2C.
Found in complexes with one another: GNG5, HTR4.
Found in complexes with one another: GNG5, HTR5A.
Found in complexes with one another: GNG5, HTR6.
Found in complexes with one another: GNG5, HTR7.
Found in complexes with one another: GNG5, SSTR1.
Found in complexes with one another: GNG5, SSTR2.
Found in complexes with one another: GNG5, SSTR3.
Found in complexes with one another: GNG5, SSTR4.
Found in complexes with one another: GNG5, SSTR5.
Found in complexes with one another: ADORA2A, GNG5.
Found in complexes with one another: ADORA2B, GNG5.
Found in complexes with one another: ADORA3, GNG5.
Found in complexes with one another: ADRA1A, GNG5.
Found in complexes with one another: ADRA1B, GNG5.
Found in complexes with one another: ADRA1D, GNG5.
Found in complexes with one another: ADRA2B, GNG5.
Found in complexes with one another: ADRA2C, GNG5.
Found in complexes with one another: CHRM1, GNG5.
Found in complexes with one another: CHRM2, GNG5.
Found in complexes with one another: CHRM3, GNG5.
Found in complexes with one another: CHRM4, GNG5.
Found in complexes with one another: CHRM5, GNG5.
Found in complexes with one another: DRD1, GNG5.
Found in complexes with one another: DRD2, GNG5.
Found in complexes with one another: DRD4, GNG5.
Found in complexes with one another: DRD5, GNG5.
Found in complexes with one another: GNG5, GPR50.
Found in complexes with one another: GNG5, GRM1.
Found in complexes with one another: GNG5, GRM2.
Found in complexes with one another: GNG5, GRM3.
Found in complexes with one another: GNG5, GRM4.
Found in complexes with one another: GNG5, GRM5.
Found in complexes with one another: GNG5, GRM6.
Found in complexes with one another: GNG5, GRM7.
Found in complexes with one another: GNG5, GRM8.
Found in complexes with one another: GNG5, MTNR1A.
Found in complexes with one another: GNG5, MTNR1B.
Found in complexes with one another: GNG5, OPRD1.
Found in complexes with one another: GNG5, OPRK1.
Found in complexes with one another: GNG5, OPRL1.
Found in complexes with one another: GNG5, OPRM1.
Found in complexes with one another: ADRB2, GNG5.
Found in complexes with one another: ADRB3, GNG5.
Found in complexes with one another: GNG5, GNRHR.
Found in complexes with one another: GNG5, HRH1.
Found in complexes with one another: GNG5, HRH2.
Found in complexes with one another: GNG5, HRH3.
Found in complexes with one another: GNG5, HRH4.
Found in complexes with one another: ADORA1, GNAI3, GNG7.
Found in complexes with one another: ADRB1, GNAL, GNG7.
Found in complexes with one another: GNG7, HTR1A.
Found in complexes with one another: GNG7, HTR1B.
Found in complexes with one another: GNG7, HTR1E.
Found in complexes with one another: GNG7, HTR1F.
Found in complexes with one another: GNG7, HTR2A.
Found in complexes with one another: GNG7, HTR2B.
Found in complexes with one another: GNG7, HTR2C.
Found in complexes with one another: GNG7, HTR4.
Found in complexes with one another: GNG7, HTR5A.
Found in complexes with one another: GNG7, HTR6.
Found in complexes with one another: GNG7, HTR7.
Found in complexes with one another: GNG7, SSTR1.
Found in complexes with one another: GNG7, SSTR2.
Found in complexes with one another: GNG7, SSTR3.
Found in complexes with one another: GNG7, SSTR4.
Found in complexes with one another: GNG7, SSTR5.
Found in complexes with one another: ADORA2A, GNG7.
Found in complexes with one another: ADORA2B, GNG7.
Found in complexes with one another: ADORA3, GNG7.
Found in complexes with one another: ADRA1A, GNG7.
Found in complexes with one another: ADRA1B, GNG7.
Found in complexes with one another: ADRA1D, GNG7.
Found in complexes with one another: ADRA2B, GNG7.
Found in complexes with one another: ADRA2C, GNG7.
Found in complexes with one another: CHRM1, GNG7.
Found in complexes with one another: CHRM2, GNG7.
Found in complexes with one another: CHRM3, GNG7.
Found in complexes with one another: CHRM4, GNG7.
Found in complexes with one another: CHRM5, GNG7.
Found in complexes with one another: DRD1, GNG7.
Found in complexes with one another: DRD2, GNG7.
Found in complexes with one another: DRD4, GNG7.
Found in complexes with one another: DRD5, GNG7.
Found in complexes with one another: GNG7, GPR50.
Found in complexes with one another: GNG7, GRM1.
Found in complexes with one another: GNG7, GRM2.
Found in complexes with one another: GNG7, GRM3.
Found in complexes with one another: GNG7, GRM4.
Found in complexes with one another: GNG7, GRM5.
Found in complexes with one another: GNG7, GRM6.
Found in complexes with one another: GNG7, GRM7.
Found in complexes with one another: GNG7, GRM8.
Found in complexes with one another: GNG7, MTNR1A.
Found in complexes with one another: GNG7, MTNR1B.
Found in complexes with one another: GNG7, OPRD1.
Found in complexes with one another: GNG7, OPRK1.
Found in complexes with one another: GNG7, OPRL1.
Found in complexes with one another: GNG7, OPRM1.
Found in complexes with one another: ADRB2, GNG7.
Found in complexes with one another: ADRB3, GNG7.
Found in complexes with one another: GNG7, GNRHR.
Found in complexes with one another: GNG7, HRH1.
Found in complexes with one another: GNG7, HRH2.
Found in complexes with one another: GNG7, HRH3.
Found in complexes with one another: GNG7, HRH4.
Found in complexes with one another: ADORA1, GNAI3, GNG8.
Found in complexes with one another: ADRB1, GNAL, GNG8.
Found in complexes with one another: GNG8, HTR1A.
Found in complexes with one another: GNG8, HTR1B.
Found in complexes with one another: GNG8, HTR1D.
Found in complexes with one another: GNG8, HTR1F.
Found in complexes with one another: GNG8, HTR2A.
Found in complexes with one another: GNG8, HTR2B.
Found in complexes with one another: GNG8, HTR2C.
Found in complexes with one another: GNG8, HTR4.
Found in complexes with one another: GNG8, HTR5A.
Found in complexes with one another: GNG8, HTR6.
Found in complexes with one another: GNG8, HTR7.
Found in complexes with one another: GNG8, SSTR1.
Found in complexes with one another: GNG8, SSTR2.
Found in complexes with one another: GNG8, SSTR3.
Found in complexes with one another: GNG8, SSTR4.
Found in complexes with one another: GNG8, SSTR5.
Found in complexes with one another: ADORA2A, GNG8.
Found in complexes with one another: ADORA2B, GNG8.
Found in complexes with one another: ADORA3, GNG8.
Found in complexes with one another: ADRA1A, GNG8.
Found in complexes with one another: ADRA1B, GNG8.
Found in complexes with one another: ADRA1D, GNG8.
Found in complexes with one another: ADRA2B, GNG8.
Found in complexes with one another: ADRA2C, GNG8.
Found in complexes with one another: CHRM1, GNG8.
Found in complexes with one another: CHRM2, GNG8.
Found in complexes with one another: CHRM3, GNG8.
Found in complexes with one another: CHRM4, GNG8.
Found in complexes with one another: CHRM5, GNG8.
Found in complexes with one another: DRD1, GNG8.
Found in complexes with one another: DRD2, GNG8.
Found in complexes with one another: DRD4, GNG8.
Found in complexes with one another: DRD5, GNG8.
Found in complexes with one another: GNG8, GPR50.
Found in complexes with one another: GNG8, GRM1.
Found in complexes with one another: GNG8, GRM2.
Found in complexes with one another: GNG8, GRM3.
Found in complexes with one another: GNG8, GRM4.
Found in complexes with one another: GNG8, GRM5.
Found in complexes with one another: GNG8, GRM6.
Found in complexes with one another: GNG8, GRM7.
Found in complexes with one another: GNG8, GRM8.
Found in complexes with one another: GNG8, MTNR1A.
Found in complexes with one another: GNG8, MTNR1B.
Found in complexes with one another: GNG8, OPRD1.
Found in complexes with one another: GNG8, OPRK1.
Found in complexes with one another: GNG8, OPRL1.
Found in complexes with one another: GNG8, OPRM1.
Found in complexes with one another: ADRB2, GNG8.
Found in complexes with one another: ADRB3, GNG8.
Found in complexes with one another: GNG8, GNRHR.
Found in complexes with one another: GNG8, HRH1.
Found in complexes with one another: GNG8, HRH2.
Found in complexes with one another: GNG8, HRH3.
Found in complexes with one another: GNG8, HRH4.
Found in complexes with one another: ADORA1, GNAI3, GNGT1.
Found in complexes with one another: ADRB1, GNAL, GNGT1.
Found in complexes with one another: GNGT1, HTR1A.
Found in complexes with one another: GNGT1, HTR1B.
Found in complexes with one another: GNGT1, HTR1D.
Found in complexes with one another: GNGT1, HTR1E.
Found in complexes with one another: GNGT1, HTR2A.
Found in complexes with one another: GNGT1, HTR2B.
Found in complexes with one another: GNGT1, HTR2C.
Found in complexes with one another: GNGT1, HTR4.
Found in complexes with one another: GNGT1, HTR5A.
Found in complexes with one another: GNGT1, HTR6.
Found in complexes with one another: GNGT1, HTR7.
Found in complexes with one another: GNGT1, SSTR1.
Found in complexes with one another: GNGT1, SSTR2.
Found in complexes with one another: GNGT1, SSTR3.
Found in complexes with one another: GNGT1, SSTR4.
Found in complexes with one another: GNGT1, SSTR5.
Found in complexes with one another: ADORA2A, GNGT1.
Found in complexes with one another: ADORA2B, GNGT1.
Found in complexes with one another: ADORA3, GNGT1.
Found in complexes with one another: ADRA1A, GNGT1.
Found in complexes with one another: ADRA1B, GNGT1.
Found in complexes with one another: ADRA1D, GNGT1.
Found in complexes with one another: ADRA2B, GNGT1.
Found in complexes with one another: ADRA2C, GNGT1.
Found in complexes with one another: CHRM1, GNGT1.
Found in complexes with one another: CHRM2, GNGT1.
Found in complexes with one another: CHRM3, GNGT1.
Found in complexes with one another: CHRM4, GNGT1.
Found in complexes with one another: CHRM5, GNGT1.
Found in complexes with one another: DRD1, GNGT1.
Found in complexes with one another: DRD2, GNGT1.
Found in complexes with one another: DRD4, GNGT1.
Found in complexes with one another: DRD5, GNGT1.
Found in complexes with one another: GNGT1, GPR50.
Found in complexes with one another: GNGT1, GRM1.
Found in complexes with one another: GNGT1, GRM2.
Found in complexes with one another: GNGT1, GRM3.
Found in complexes with one another: GNGT1, GRM4.
Found in complexes with one another: GNGT1, GRM5.
Found in complexes with one another: GNGT1, GRM6.
Found in complexes with one another: GNGT1, GRM7.
Found in complexes with one another: GNGT1, GRM8.
Found in complexes with one another: GNGT1, MTNR1A.
Found in complexes with one another: GNGT1, MTNR1B.
Found in complexes with one another: GNGT1, OPRD1.
Found in complexes with one another: GNGT1, OPRK1.
Found in complexes with one another: GNGT1, OPRL1.
Found in complexes with one another: GNGT1, OPRM1.
Found in complexes with one another: ADRB2, GNGT1.
Found in complexes with one another: ADRB3, GNGT1.
Found in complexes with one another: GNGT1, GNRHR.
Found in complexes with one another: GNGT1, HRH1.
Found in complexes with one another: GNGT1, HRH2.
Found in complexes with one another: GNGT1, HRH3.
Found in complexes with one another: GNGT1, HRH4.
Found in complexes with one another: ADORA1, GNAI3, GNGT2 [PMID 14734786].
Found in complexes with one another: ADRB1, GNAL, GNGT2.
Found in complexes with one another: GNGT2, HTR1A.
Found in complexes with one another: GNGT2, HTR1B.
Found in complexes with one another: GNGT2, HTR1D.
Found in complexes with one another: GNGT2, HTR1E.
Found in complexes with one another: GNGT2, HTR1F.
Found in complexes with one another: GNGT2, HTR2B.
Found in complexes with one another: GNGT2, HTR2C.
Found in complexes with one another: GNGT2, HTR4.
Found in complexes with one another: GNGT2, HTR5A.
Found in complexes with one another: GNGT2, HTR6.
Found in complexes with one another: GNGT2, HTR7.
Found in complexes with one another: GNGT2, SSTR1.
Found in complexes with one another: GNGT2, SSTR2.
Found in complexes with one another: GNGT2, SSTR3.
Found in complexes with one another: GNGT2, SSTR4.
Found in complexes with one another: GNGT2, SSTR5.
Found in complexes with one another: ADORA2A, GNGT2 [PMID 14734786].
Found in complexes with one another: ADORA2B, GNGT2 [PMID 14734786].
Found in complexes with one another: ADORA3, GNGT2.
Found in complexes with one another: ADRA1A, GNGT2.
Found in complexes with one another: ADRA1B, GNGT2.
Found in complexes with one another: ADRA1D, GNGT2.
Found in complexes with one another: ADRA2B, GNGT2.
Found in complexes with one another: ADRA2C, GNGT2.
Found in complexes with one another: CHRM1, GNGT2.
Found in complexes with one another: CHRM2, GNGT2.
Found in complexes with one another: CHRM3, GNGT2.
Found in complexes with one another: CHRM4, GNGT2.
Found in complexes with one another: CHRM5, GNGT2.
Found in complexes with one another: DRD1, GNGT2 [PMID 14734786].
Found in complexes with one another: DRD2, GNGT2 [PMID 14734786].
Found in complexes with one another: DRD4, GNGT2 [PMID 14734786].
Found in complexes with one another: DRD5, GNGT2 [PMID 14734786].
Found in complexes with one another: GNGT2, GPR50.
Found in complexes with one another: GNGT2, GRM1 [PMID 11672421, 14734786].
Found in complexes with one another: GNGT2, GRM2 [PMID 14734786].
Found in complexes with one another: GNGT2, GRM3 [PMID 14734786].
Found in complexes with one another: GNGT2, GRM4 [PMID 14734786].
Found in complexes with one another: GNGT2, GRM5 [PMID 11672421, 14734786].
Found in complexes with one another: GNGT2, GRM6 [PMID 14734786].
Found in complexes with one another: GNGT2, GRM7 [PMID 14734786].
Found in complexes with one another: GNGT2, GRM8 [PMID 14734786].
Found in complexes with one another: GNGT2, MTNR1A.
Found in complexes with one another: GNGT2, MTNR1B.
Found in complexes with one another: GNGT2, OPRD1.
Found in complexes with one another: GNGT2, OPRK1.
Found in complexes with one another: GNGT2, OPRL1.
Found in complexes with one another: GNGT2, OPRM1.
Found in complexes with one another: ADRB2, GNGT2.
Found in complexes with one another: ADRB3, GNGT2.
Found in complexes with one another: GNGT2, GNRHR.
Found in complexes with one another: GNGT2, HRH1.
Found in complexes with one another: GNGT2, HRH2.
Found in complexes with one another: GNGT2, HRH3.
Found in complexes with one another: GNGT2, HRH4.
Found in complexes with one another: ADORA1, GNAI2 [PMID 14734786].
Found in complexes with one another: CREB1, CREB3L3, CREB3L4, CREBBP, CREM.
Found in complexes with one another: CREB3, CREB3L3, CREB3L4, CREBBP, CREM.
Found in complexes with one another: CREB3L1, CREB3L3, CREB3L4, CREBBP, CREM.
Found in complexes with one another: CREB3L2, CREB3L3, CREB3L4, CREBBP, CREM.
Found in complexes with one another: CREB3L3, CREB3L4, CREB5, CREBBP, CREM.
Found in complexes with one another: CREB3L3, CREB3L4, CREBBP, CREM, EP300 [PMID 8995708, 9267036, 9584200, 15546612].
Found in complexes with one another: PRKACA, PRKAR1A [PMID 15023366].
Found in complexes with one another: PRKACA, PRKAR1B [PMID 15023366].
Found in complexes with one another: PRKACA, PRKAR2A [PMID 11799244, 15023366].
Found in complexes with one another: PRKACA, PRKAR2B [PMID 15023366].
Found in complexes with one another: PRKACB, PRKAR1A [PMID 15023366].
Found in complexes with one another: PRKACB, PRKAR1B [PMID 15023366].
Found in complexes with one another: PRKACB, PRKAR2A [PMID 15023366].
Found in complexes with one another: PRKACB, PRKAR2B [PMID 15023366].
Found in complexes with one another: PRKACG, PRKAR1A [PMID 15023366].
Found in complexes with one another: PRKACG, PRKAR1B [PMID 15023366].
Found in complexes with one another: PRKACG, PRKAR2A [PMID 15023366].
Found in complexes with one another: PRKACG, PRKAR2B [PMID 15023366].